X-linked centronuclear myopathy
Organism: Homo sapiens
Source: DisGeNet, disease

Members (15):
ACTA1, BIN1, CCDC78, DNM2, MTM1, MTMR14, MYF6, MYH7, ORAI1, RYR1, SELENON, SPEG, STIM1, TPM2, TPM3